Organism: Thermosipho africanus (strain TCF52B)

Member: Elongation factor P, gene efp (THA_964), UniProt B7IH59
  Location: Cytoplasm
  Function: Involved in peptide bond synthesis. Stimulates efficient translation and peptide-bond synthesis on native or reconstituted 70S ribosomes in vitro. Probably functions indirectly by altering the affinity of the ribosome for aminoacyl-tRNA, thus increasing their reactivity as acceptors for peptidyl transferase.
  Evidence for the pathway: by sequence model

Pathway: polypeptide chain elongation (protein biosynthesis) in Thermosipho africanus (strain TCF52B).
